RHEA:20661: D-Ala-D-Ala dipeptidase

Enzyme classification: EC 3.4.13.22, D-Ala-D-Ala dipeptidase
Equation: D-alanyl-D-alanine + H2O = 2 D-alanine
Left side:
- D-alanyl-D-alanine [D-alanyl-D-alanine zwitterion]: CHEBI:57822; formula C6H12N2O3, charge 0; SMILES C[C@@H]([NH3+])C(=O)N[C@H](C)C(=O)[O-]
- H2O [water]: CHEBI:15377; formula H2O, charge 0; SMILES O
Right side:
- 2 x D-alanine [D-alanine zwitterion]: CHEBI:57416; formula C3H7NO2, charge 0; SMILES C[C@@H]([NH3+])C(=O)[O-]
Reaction SMILES (left to right): C[C@@H]([NH3+])C(=O)N[C@H](C)C(=O)[O-].[H]O[H]>>C[C@@H]([NH3+])C(=O)[O-].C[C@@H]([NH3+])C(=O)[O-]
Status: approved, chemically balanced.
Gene Ontology function: GO:0160237 D-Ala-D-Ala dipeptidase activity
Cross-references: EcoCyc 3.4.13.22-RXN; MetaCyc 3.4.13.22-RXN; KEGG R07651

Enzymes curated in Swiss-Prot (6 proteins, 6 organisms):
- Enterococcus faecium (Streptococcus faecium): vanX, D-alanyl-D-alanine dipeptidase (Q06241; experimental; PMID:7854121, PMID:7873524)
- Enterococcus gallinarum: vanXYC, Bifunctional D-Ala-D-Ala dipeptidase and D-Ala-D-Ala carboxypeptidase VanXYC (Q9JN36; experimental; PMID:10564477, PMID:10817725, PMID:24711382)
- Escherichia coli (strain K12): ddpX, D-alanyl-D-alanine dipeptidase (P77790; experimental; PMID:9751644)
- Streptomyces coelicolor (strain ATCC BAA-471 / A3(2) / M145): vanX, D-alanyl-D-alanine dipeptidase (Q9XAK6; experimental; PMID:11881895)
- Synechocystis sp. (strain ATCC 27184 / PCC 6803 / Kazusa): ddpX, D-alanyl-D-alanine dipeptidase (P74268; experimental; PMID:9751644)
- Enterococcus faecalis (strain ATCC 700802 / V583): vanXB, D-alanyl-D-alanine dipeptidase (Q47749)

Literature: PMID:17017774, PMID:9702193, PMID:9751644, PMID:11881895, PMID:7854121, PMID:9265630, PMID:7873524
